Inactivation of Sag/Rbx2/Roc2 E3 Ubiquitin Ligase Triggers Senescence and Inhibits Kras-Induced Immortalization.
Inactivation of Sag/Rbx2/Roc2 E3 Ubiquitin Ligase Triggers Senescence and Inhibits Kras-Induced Immortalization. Mingjia Tan, et al. Neoplasia. 2015 Jan;17(1):114-123. PMC4309684, Figure 8

Mechanism of Sag action in senescence and immortalization: Sag prevents senescence by promoting Jun-B ubiquitylation and degradation to block p16 expression, and Sag cooperates with KrasG12D to induce immortalization by maintaining active Kras activity and Mapk signaling pathway. Sag deletion induces senescence by causing Jun-B accumulation to increase p16 expression, and Sag deletion abrogates immortalization by inactivating Kras activity and Mapk signaling pathway (see text for details).

Candidate Homo sapiens genes, from OCR of the figure and alias matching: NEDD8, SKP1, KRAS, FBXW7
